Pathway for fatty acid synthesis, elongation, and export
Membrane Lipid Remodeling in Response to Salinity. Qi Guo, et al. Int J Mol Sci. 2019 Sep;20(17):4264. PMC6747501, F2

Pathway for fatty acid synthesis, elongation, and export. Information adapted from Li-Beisson et al. []. Partial intermediate products are not shown. Dotted blue line represents the division of different subcellular components. The symbols ●, ●, ▲ and ▼ indicate upregulated proteins, downregulated proteins, upregulated transcripts, and down regulated transcripts, respectively, by salt stress, reported in the publications listed in . De novo fatty acid synthesis begins from an acetyl-coenzyme A (Acetyl-CoA) generated from a pyruvate catalyzed by pyruvate dehydrogenase, dihydrolipoyllysine-residue acetyltransferase (DHLAT), and dihydrolipoamide dehydrogenase (LPD). Biotin carboxylase catalyzes acetyl-CoA to produce malonyl-CoA. Fatty acids are elongated by sequential condensation of two-carbon units by enzymes of the fatty acid synthase complex. To generate a C16 fatty acid, the cycle needs to be repeated seven times and several enzymes are involved, including ketoacyl-ACP synthase (KAS) I, II, and III, ketoacyl-ACP reductase (KAR), hydroxyacyl-ACP dehydrase (HAD), and enoyl-ACP reductase (ENR); acyl carrier protein (ACP) is a cofactor in all reactions. Fatty acyl thioesterase (FAT), stearoyl-ACP desaturase (SAD), and long-chain acyl-CoA synthetase (LACS) are required for fatty acid elongation and transport to other organelles.
